# DNA-directed RNA polymerase I subunit RPA2 (gene POLR1B, UniProt Q9H9Y6, HMDBP00743, locus 2q13); also called DNA-directed RNA polymerase I 135 kDa polypeptide, RNA polymerase I subunit 2, RPA135

Organism: Homo sapiens
Type: enzyme
EC: 2.7.7.6
Location: Nucleus; nucleolus
General function: Involved in DNA-directed RNA polymerase activity
Specific function: DNA-dependent RNA polymerase catalyzes the transcription of DNA into RNA using the four ribonucleoside triphosphates as substrates. Second largest core component of RNA polymerase I which synthesizes ribosomal RNA precursors. Proposed to contribute to the polymerase catalytic activity and forms the polymerase active center together with the largest subunit. Pol I is composed of mobile elements and RPA2 is part of the core element with the central large cleft and probably a clamp element that moves to open and close the cleft (By similarity).
Domains: RNA_pol_Rpb2_1 (PF04563), RNA_pol_Rpb2_2 (PF04561), RNA_pol_Rpb2_3 (PF04565), RNA_pol_Rpb2_5 (PF04567), RNA_pol_Rpb2_6 (PF00562), RNA_pol_Rpb2_7 (PF04560), RNA_pol_Rpa2_4 (PF06883)

## Reactions
Nucleoside triphosphate + RNA(n) = Pyrophosphate + RNA(n + 1) (experimental data)
reaction R00435 (experimental data)
reaction R00441 (experimental data)
reaction R00442 (experimental data)
reaction R00443 (experimental data)

## Pathways
Purine metabolism (map00230); Pyrimidine metabolism (map00240); RNA polymerase (map03020)

## Associated metabolites
Cytidine triphosphate; Pyrophosphate; Uridine triphosphate; Adenosine triphosphate; Guanosine triphosphate; Phosphate; Thymidine 5'-triphosphate

## Gene Ontology
Biological process: embryo development; termination of RNA polymerase I transcription; transcription elongation from RNA polymerase I promoter; transcription initiation from RNA polymerase I promoter; embryo implantation; nucleologenesis; rRNA transcription
Cellular component: nucleoplasm; nucleolus; cytoplasm; DNA-directed RNA polymerase I complex
Component: organelle; membrane-bounded organelle; intracellular membrane-bounded organelle; nucleus
Function: catalytic activity; dna binding; binding; transferase activity; transferase activity, transferring phosphorus-containing groups; nucleoside binding; nucleic acid binding; nucleotidyltransferase activity; rna polymerase activity; dna-directed rna polymerase activity; ribonucleoside binding
Molecular function: DNA binding; DNA-directed RNA polymerase activity; ribonucleoside binding; metal ion binding
Process: transcription; cellular macromolecule biosynthetic process; macromolecule biosynthetic process; biosynthetic process; metabolic process

## References
PMID 14702039, PMID 15815621, PMID 11250903, PMID 16809778